Adult hematopoietic tissues
Organism: Homo sapiens
Source: UniProt tissue, tissue

Members (2):
1. KMT2E, LAPTM5